Ascorbic Acid
Capra hircus, Comparative Toxicogenomics Database, MeSH D001205

Interactions in context:
- Ascorbic Acid inhibits the reaction [cypermethrin results in decreased activity of CAT protein] (PMID 29975445)

Effects on cell and tissue processes:
- Ascorbic Acid inhibits the reaction [cypermethrin results in increased apoptotic process], in Testis, Germ Cells (PMID 29975445)
- Ascorbic Acid inhibits the reaction [cypermethrin results in decreased glutathione transferase activity], in Testis (PMID 29975445)
- Ascorbic Acid inhibits the reaction [cypermethrin results in increased lipid catabolic process], in Testis (PMID 29975445)
- Ascorbic Acid inhibits the reaction [cypermethrin results in decreased superoxide dismutase activity], in Testis (PMID 29975445)
